# rno-miR-363-3p

Organism: Rattus norvegicus
Source: miRTarBase
Content: experimentally tested microRNA to target interactions; genes are those of the organism named

Repressed targets with strong evidence (2):
- E2f3 (E2F transcription factor 3): GFP reporter assay, Microarray, qRT-PCR, Western blot (site AGCAAGUGAGAAGAUGUGCAAUC); PMID 24023010
- Nrf1 (nuclear respiratory factor 1): Luciferase reporter assay, Western blotting, Immunohistochemistry (IHC), qRT-PCR, ELISA; PMID 32016449
